Pathway figure: Autophagy regulation
Paper: Autophagy as a therapeutic target in cancer. Ning Chen, et al. Cancer Biol Ther. 2011 Jan 15;11(2):157-168. PMC3230307, F1
Text mining of the figure suggests these Homo sapiens genes: PTEN, TSC2, TSC1, RHEB, MTOR, MLST8

Caption: Autophagy regulation. Growth factor signaling activates the PI3K/AKT/mTOR axis resulting in autophagy inhibition. In contrast, class III PI3K activates autophagy. Low cellular energy levels with increased AMP/ATP ratio activate the LKB1-AMPK-mTOR pathway to also upregulate autophagy. Furthermore, increased calcium ion levels induce autophagy by two mechanisms, i.e., the Ca2+-CaMKKβ-AMPK pathway and direct Ca2+-induced ER stress. p53 exhibits complex autophagy regulation, as nuclear p53 activated by genotoxic or oncogenic stress positively regulates autophagy by inhibiting mTOR in an activated AMPK- and TSC1/TSC2-dependent manner, whereas cytoplasmic p53 can suppress autophagy.
